Diazooxonorleucine
organism not stated, Comparative Toxicogenomics Database, MeSH D003980

Diazooxonorleucine results in decreased activity of protein:
- GFPT1 (PMID 10623569)
